Automatic matches of the figure's words to Homo sapiens gene names (unchecked): COMT, MAOB, DRD1, DRD2, PDE10A, PRKAG2, PPP1R3C

Caption: Dopamine Receptor Signaling: Genes differentially expressed in the NAC of LE vs. SD rats are significantly over represented in the dopamine-receptor signaling pathway. In LE rats, COMT, DRD1a and ADCY5 mRNA levels in the NAC (red-filled shapes) are higher than in SD rats. In contrast, MAO(b), ADCY4, PDE10A, PKA (Prkag2) and PP1 (Ppp1r3c) (green-filled shapes) exhibit reduced expression in LE rats compared to SD rats. Adapted from Ingenuity ® System's database of canonical pathways for Dopamine Receptor Signaling. Where the biochemical annotation in the Ingenuity canonical pathway differs from the gene symbol used by Affymetrix (see ), the Affymetrix gene symbol is included in parentheses.
Paper: Strain differences in the gating-disruptive effects of apomorphine: Relationship to gene expression in nucleus accumbens signaling pathways. Paul D. Shilling, et al. Biol Psychiatry. ;63(8):748-758. PMC2771724, Figure 3
Pathway figure: Dopamine Receptor Signaling: Genes differentially expressed in the NAC of LE vs
